Pentose phosphate pathway in Cereibacter sphaeroides (Rhodobacter sphaeroides)

Class: Carbohydrate degradation

Member: Transketolase, gene tklB, UniProt P29277, EC 2.2.1.1
  D-sedoheptulose 7-phosphate + D-glyceraldehyde 3-phosphate = aldehydo-D-ribose 5-phosphate + D-xylulose 5-phosphate [RHEA:10508]
  Cofactors: Mg(2+), Ca(2+), Mn(2+), Co(2+), thiamine diphosphate
  Evidence for the pathway: curator inference
